Type: complex
Organism: Homo sapiens

Curated causal relations that act on it:
UBA6 (Ubiquitin-like modifier-activating enzyme 6) is a component of [this complex].
  Evidence (PMID 24816100; Homo sapiens): The activation of ubiquitin by the ubiquitin-activating enzyme Uba1 (E1) constitutes the first step in the covalent modification of target proteins with ubiquitin. This activation is a three-step process in which ubiquitin is adenylated at its C-terminal glycine, followed by the covalent attachment of ubiquitin to a catalytic cysteine residue of Uba1 and the subsequent adenylation of a second ubiquitin.

Ubiquitin (protein family: UBB, UBC, RPS27A, UBA52) is a component of [this complex].
  Evidence (PMID 24816100; Homo sapiens): The activation of ubiquitin by the ubiquitin-activating enzyme Uba1 (E1) constitutes the first step in the covalent modification of target proteins with ubiquitin. This activation is a three-step process in which ubiquitin is adenylated at its C-terminal glycine, followed by the covalent attachment of ubiquitin to a catalytic cysteine residue of Uba1 and the subsequent adenylation of a second ubiquitin.

Regulated entity: Ub:E1 (UBA6 substrate)
Identifier: SIGNOR-C496
Members: UBA6, Ubiquitin